Relations of Homo sapiens FBXW5 in Comparative Toxicogenomics Database, through Pathway Commons
This database curates links between chemicals and genes. Its gene-to-gene pairs are inferred by rule, often only because both genes are linked to the same chemical, so the cited papers may not show a direct effect.

FBXW5 has its expression controlled by INS [PMID 28628672].
FBXW5 is affected by 17beta-estradiol [PMID 20823114]; 3-isobutyl-1-methyl-7H-xanthine [PMID 28628672]; FR900359 [PMID 37730182]; N(alpha)-methyl-L-tryptophan [PMID 31054353]; bisphenol A [PMID 28628672]; bisphenol F [PMID 28628672]; bucladesine [PMID 20823114]; dexamethasone [PMID 28628672]; diazinon [PMID 22964155]; formaldehyde [PMID 18045764]; indometacin [PMID 28628672]; irinotecan [PMID 20185912]; isobutanol [PMID 29432896]; medroxyprogesterone acetate [PMID 20823114]; methyl methanesulfonate [PMID 23649840]; ozone [PMID 35430440]; sunitinib [PMID 31533062]; valproic acid [PMID 29154799].